Automatic matches of the figure's words to Homo sapiens gene names (unchecked): STK4, STK3, LATS1, LATS2, PITX2

Caption: Representation of Hippo-Yap core kinase signaling cascade. “P” indicates protein phosphorylation, “U” indicates ubiquitination. Non-phosphorylated Yap/Wwrt1 translocates to the nucleus, as indicated by dashed arrow.
Paper: Upstream regulation of the Hippo-Yap pathway in cardiomyocyte regeneration. Michael A. Flinn, et al. Semin Cell Dev Biol. ;100:11-19. PMC7263368, F1
Pathway figure: Representation of Hippo-Yap core kinase signaling cascade
